Mur regulon
Roseobacter sp. MED193, RegPrecise 3

Biological process: Manganese homeostasis
Effector: Manganese ion, (Mn2+)
Regulator family: FUR
Regulator locus tag: MED193_22541
Regulog: Mur - Rhodobacterales
Regulator type: Transcription factor
Regulation mode: repressor
Size: 5 genes in 2 operons
Method: comparative genomics reconstruction; positions are relative to the first gene's start codon

Regulated operons:
- irr. Site: AATGCAATTCATTCGCAGT at -40 (score 5). Genes: irr (MED193_17849): Iron-responsive regulator Irr.
- sitA-sitB-sitC-sitD. Sites: GTTGAGAATAATTCTCATT at -87 (score 5.1); GTTGAGAATCGTTCTCATA at -56 (score 4.8). Genes: sitA (MED193_12968): Manganese ABC transporter, periplasmic-binding protein SitA; sitB (MED193_12963): Manganese ABC transporter, ATP-binding protein SitB; sitC (MED193_12958): Manganese ABC transporter, inner membrane permease protein SitC; sitD (MED193_12953): Manganese ABC transporter, inner membrane permease protein SitD.
